Organism: Mus musculus
Source: miRTarBase
Content: experimentally tested microRNA to target interactions; genes are those of the organism named

Weak evidence from HITS-CLIP聽, PMID 24038734 (3):
Sectm1b Cd59a Gmps

microRNA: hsa-miR-6778-3p
